1,2,3,4,4a,5,10,10a-octahydro-6-methoxy-1-methylbenz(g)quinoline-3-carboxylic acid 4-(4-nitrophenyl)piperazine amide
Rattus norvegicus, Comparative Toxicogenomics Database, MeSH C488795

1,2,3,4,4a,5,10,10a-octahydro-6-methoxy-1-methylbenz(g)quinoline-3-carboxylic acid 4-(4-nitrophenyl)piperazine amide results in increased expression of protein:
- Sst (PMID 20134357)

Interactions in context:
- 1,2,3,4,4a,5,10,10a-octahydro-6-methoxy-1-methylbenz(g)quinoline-3-carboxylic acid 4-(4-nitrophenyl)piperazine amide binds to and results in decreased activity of SSTR1 protein (PMID 20134357)
